Iron
Clonorchis sinensis, Comparative Toxicogenomics Database, MeSH D007501

Interactions in context:
- FTH1 protein affects the uptake of Iron (PMID 17304806)
